# Altanserin tartrate (USAN)
KEGG drug D02836

Properties:
- Formula: C22H22FN3O2S. C4H6O6
- Exact mass: 561.1581
- Mol weight: 561.58

Efficacy:
- Diagnostic aid (brain imaging), Serotonin receptor antagonist

Targets:
- HTR2A

Pathways of the targets:
- Neuroactive ligand-receptor interaction (hsa04080)
- Serotonergic synapse (hsa04726)

Classification:
- Target-based classification of drugs > G Protein-coupled receptors > Rhodopsin family > Serotonin > HTR2A

Cross-references:
- CAS: 79449-96-0
- PubChem: 17396993
- LigandBox: D02836
- NIKKAJI: J321.584I
